# Heiisan
KEGG drug D07039

[Properties]
  Component: Atractylodes lancea rhizome, Magnolia bark, (Citrus unshiu peel | Bitter orange peel), Glycyrrhiza, Jujube, Ginger

[Efficacy]
  Digestant, Stomachic

[Classification]
  Therapeutic category of drugs in Japan > 5  Crude drugs and Chinese medicine formulations > 52  Traditional Chinese medicines > 520  Traditional Chinese medicines > 5200  Traditional Chinese medicines
  Classification of Japanese OTC drugs > Kampo preparations > 78 Kampo formulas (210 formulas)
  Risk category of Japanese OTC drugs > Second-class OTC drugs > TCM formulas > Heiisan
  Traditional Chinese Medicine in Japan > Formulas > Formulas for stomach > Formulas for abdominal distension treatment
  Traditional Chinese Medicine in Japan > Formulas > Formulas for dampness > Formulas for resolving dampness

[Comment]
  Therapeutic category: 5200
  Product: D07039<JP>

[Cross-references]
  PubChem: 51091381
